Hmgn3 (high mobility group nucleosomal binding domain 3)
Mus musculus, TRRUST v2

Content: regulatory links found by sentence-based text mining and checked by hand

Targets, direction not stated (1):
- Slc2a2 (solute carrier family 2 (facilitated glucose transporter), member 2): PMID 19651901
